L-proline biosynthesis in Hahella chejuensis (strain KCTC 2396)

Class: Amino-acid biosynthesis

Sub-pathway: L-glutamate 5-semialdehyde from L-glutamate
Step 1 of 2: Glutamate 5-kinase, gene proB (HCH_05938), UniProt Q2S9T4, EC 2.7.2.11
  L-glutamate + ATP = L-glutamyl 5-phosphate + ADP [RHEA:14877]
  Location: Cytoplasm
  Function: Catalyzes the transfer of a phosphate group to glutamate to form L-glutamate 5-phosphate.
  Evidence for the pathway: by sequence model
Step 2 of 2: Gamma-glutamyl phosphate reductase, gene proA (HCH_05847), UniProt Q2SA27, EC 1.2.1.41
  L-glutamate 5-semialdehyde + phosphate + NADP(+) = L-glutamyl 5-phosphate + NADPH + H(+) [RHEA:19541]
  Location: Cytoplasm
  Function: Catalyzes the NADPH-dependent reduction of L-glutamate 5-phosphate into L-glutamate 5-semialdehyde and phosphate. The product spontaneously undergoes cyclization to form 1-pyrroline-5-carboxylate.
  Evidence for the pathway: by sequence model
